Equation: a long-chain fatty aldehyde + NAD(+) + H2O = a long-chain fatty acid + NADH + 2 H(+)
Participants:
- a long-chain fatty aldehyde [long-chain fatty aldehyde]: CHEBI:17176; formula CHOR, charge 0; SMILES *C=O
- NAD(+) [NAD(1−)]: CHEBI:57540; formula C21H26N7O14P2, charge -1; SMILES NC(=O)c1ccc[n+]([C@@H]2O[C@H](COP(=O)([O-])OP(=O)([O-])OC[C@H]3O[C@@H](n4cnc5c(N)ncnc54)[C@H](O)[C@@H]3O)[C@@H](O)[C@H]2O)c1
- H2O [water]: CHEBI:15377; formula H2O, charge 0; SMILES O
- a long-chain fatty acid [long-chain fatty acid anion]: CHEBI:57560; formula CO2R, charge -1; SMILES *C(=O)[O-]
- NADH [NADH(2−)]: CHEBI:57945; formula C21H27N7O14P2, charge -2; SMILES NC(=O)C1=CN([C@@H]2O[C@H](COP(=O)([O-])OP(=O)([O-])OC[C@H]3O[C@@H](n4cnc5c(N)ncnc54)[C@H](O)[C@@H]3O)[C@@H](O)[C@H]2O)C=CC1
- 2 x H(+) [hydron]: CHEBI:15378; formula H, charge 1; SMILES [H+]
Reaction SMILES (left to right): *C([H])=O.NC(=O)C1=CC=C[N+]([C@@H]2O[C@H](COP(=O)([O-])OP(=O)([O-])OC[C@H]3O[C@@H](N4C=NC5=C4N=CN=C5N)[C@H](O)[C@@H]3O)[C@@H](O)[C@H]2O)=C1.[H]O[H]>>*C(=O)[O-].NC(=O)C1=CN([C@@H]2O[C@H](COP(=O)([O-])OP(=O)([O-])OC[C@H]3O[C@@H](N4C=NC5=C4N=CN=C5N)[C@H](O)[C@@H]3O)[C@@H](O)[C@H]2O)C=CC1.[H+].[H+]
Status: approved, chemically balanced.
Specific form of: a fatty aldehyde + NAD(+) + H2O = a fatty acid + NADH + 2 H(+) (RHEA:49832)
General form of 8 reaction(s):
- hexadecanoate + NADH + 2 H(+) = hexadecanal + NAD(+) + H2O (RHEA:33739)
- (2E)-hexadecenal + NAD(+) + H2O = (E)-hexadec-2-enoate + NADH + 2 H(+) (RHEA:36135)
- 22-oxodocosanoate + NAD(+) + H2O = docosanedioate + NADH + 2 H(+) (RHEA:39015)
- 20-oxo-(5Z,8Z,11Z,14Z)-eicosatetraenoate + NAD(+) + H2O = (5Z,8Z,11Z,14Z)-eicosatetraenedioate + NADH + 2 H(+) (RHEA:39803)
- 26-oxohexacosanoate + NAD(+) + H2O = hexacosanedioate + NADH + 2 H(+) (RHEA:40095)
- octadecanal + NAD(+) + H2O = octadecanoate + NADH + 2 H(+) (RHEA:44020)
- tetradecanal + NAD(+) + H2O = tetradecanoate + NADH + 2 H(+) (RHEA:44172)
- tridecanal + NAD(+) + H2O = tridecanoate + NADH + 2 H(+) (RHEA:88103)

Enzymes curated in Swiss-Prot (7 proteins, 5 organisms):
- Acinetobacter sp: ald1 (Q9FDS1; experimental; PMID:10919810)
- Homo sapiens (Human): ALDH3B1 (P43353; physiological direction left-to-right; experimental; PMID:23721920); ALDH3B2 (P48448; physiological direction left-to-right; by similarity)
- Mus musculus (Mouse): Aldh3b2 (E9Q3E1; physiological direction left-to-right; experimental; PMID:25286108); Aldh3b1 (Q80VQ0; physiological direction left-to-right; experimental; PMID:25286108)
- Bos taurus (Bovine): ALDH3B1 (Q1JPA0; physiological direction left-to-right; by similarity)
- Rattus norvegicus (Rat): Aldh3b1 (Q5XI42; physiological direction left-to-right; by similarity)

Literature: PMID:5499619, PMID:36040

Enzyme classification: EC 1.2.1.48, long-chain-aldehyde dehydrogenase
Gene Ontology function: GO:0050061 long-chain fatty aldehyde dehydrogenase (NAD+) activity
Cross-references: MetaCyc LONG-CHAIN-ALDEHYDE-DEHYDROGENASE-RXN; KEGG R02039
Rhea entry RHEA:10652.
